Pyridoxal 5'-phosphate biosynthesis in Actinobacillus pleuropneumoniae serotype 5b (strain L20)

Class: Cofactor biosynthesis

Member: Pyridoxal 5'-phosphate synthase subunit PdxS, gene pdxS (APL_0572), UniProt A3MZT8, EC 4.3.3.6
  aldehydo-D-ribose 5-phosphate + D-glyceraldehyde 3-phosphate + L-glutamine = pyridoxal 5'-phosphate + L-glutamate + phosphate + 3 H2O + H(+) [RHEA:31507]
  Evidence for the pathway: by sequence model
Member: Pyridoxal 5'-phosphate synthase subunit PdxT, gene pdxT (APL_0573), UniProt A3MZT9, EC 4.3.3.6, 3.5.1.2
  aldehydo-D-ribose 5-phosphate + D-glyceraldehyde 3-phosphate + L-glutamine = pyridoxal 5'-phosphate + L-glutamate + phosphate + 3 H2O + H(+) [RHEA:31507]
  L-glutamine + H2O = L-glutamate + NH4(+) [RHEA:15889]
  Function: Catalyzes the hydrolysis of glutamine to glutamate and ammonia as part of the biosynthesis of pyridoxal 5'-phosphate. The resulting ammonia molecule is channeled to the active site of PdxS.
  Evidence for the pathway: by sequence model
